Psychosine
Mus musculus, Comparative Toxicogenomics Database, MeSH D011609

Effects on cell and tissue processes:
- [Doxorubicin affects sphingolipid metabolic process] which results in increased abundance of Psychosine, in Kidney (PMID 39922518)
